Organism: Homo sapiens

Regulation collected from pathway and interaction resources:
JAK2 (Tyrosine-protein kinase JAK2) activates [this gene product] [HINT, HPRD, NetPath, PhosphoPoint, REACH, SIGNOR, SPIKE, Sparser, Wang, iPTMnet; PMID 11585385, 30044226, 8608603, 9092791, 11018044, 11970889, 31167202, 32069871, 32976556, 33338554, 33637536, 34006608, 17145710]
LEP (Leptin) activates [this gene product] [CellCall, CellChatDB, CellPhoneDB, CellTalkDB, Cui2007, DIP, DLRP, Fantom5, Guide2Pharma, HINT, HPMR, HPRD, ICELLNET, KEGG, KEGG-MEDICUS, Kirouac2010, NetPath, Ramilowski2015, SIGNOR, STRING, SignaLink3, Wang, Wojtowicz2020, connectomeDB2020, iTALK; PMID 8608603, 9463481, 22405007, 9786864, 33961781, 36959263, 861, 12226096, 9218470, 23331499, 9207021]
SOCS3 (Suppressor of cytokine signaling 3) activates (majority of sources) or inhibits [this gene product] [BioGRID, HPRD, KEGG, NCI-PID, SignaLink3, Wang; PMID 11018044, 21239736, 10514492, 8548812, 18708154, 23331499]
CISH (Cytokine-inducible SH2-containing protein) activates [this gene product] [NetPath, SignaLink3; PMID 16684815, 18708154, 23331499]
SOCS2 (Suppressor of cytokine signaling 2) activates (majority of sources) or inhibits [this gene product] [NetPath, SignaLink3, Wang; PMID 16684815, 18708154, 23331499]
APOD (Apolipoprotein D) acts on [this gene product] [CellTalkDB, Cellinker, EMBRACE, Fantom5, HPRD, Ramilowski2015, STRING, connectomeDB2020, iTALK; PMID 11344130]
Signalling regulators without a cited paper, each inhibits [this gene product]: CBL, CBLB, CBLC, PTPN1, PTPN6, SOCS1, SOCS4, SOCS5, SOCS7 [Wang]
Signalling regulators without a cited paper, each activates [this gene product]: CSF3, EPO, GH1, GH2, PRL, THPO [KEGG-MEDICUS]
AR (Androgen receptor) regulates transcription of [this gene product] [HTRIdb; PMID 20610535]
Phosphorylation at Tyr986 by JAK2 [SIGNOR, Sparser; PMID 11018044, 34006608]
Phosphorylation at Tyr1141 by JAK2 [REACH, SIGNOR, Sparser; PMID 11018044, 11970889, 31167202, 32069871, 32976556, 33338554, 33637536]
Binding partners, no direction known: [this gene product] [HINT, HPRD, Lit-BM-17, NetPath; PMID 16116438, 20347812, 22405007, 36959263, 9038364, 15771593, 11445068, 11585385, 15715521, 15886225, 16684815, 19910644, 9092791, 9218470]; LEPROT [DIP, Lit-BM-17; PMID 18042720]; PIN1 [HPRD, SPIKE; PMID 16169070, 16713569]

Intercellular roles and location: adhesion, cell adhesion, cell surface, extracellular, intracellular, ligand, plasma membrane, plasma membrane transmembrane, receptor, secreted, transmembrane, transmembrane predicted
SIGNOR pathways: Leptin Signaling
NetPath pathways: Leptin
SignaLink pathways: JAK/STAT

Target: LEPR
Identifier: P48357
Protein name: Leptin receptor